Pyrroloquinoline quinone biosynthesis in Xanthomonas oryzae pv. oryzae (strain PXO99A)

Class: Cofactor biosynthesis

Member: Pyrroloquinoline-quinone synthase, gene pqqC (PXO_01590), UniProt B2SSW1, EC 1.3.3.11
  6-(2-amino-2-carboxyethyl)-7,8-dioxo-1,2,3,4,7,8-hexahydroquinoline-2,4-dicarboxylate + 3 O2 = pyrroloquinoline quinone + 2 H2O2 + 2 H2O + H(+) [RHEA:10692]
  Function: Ring cyclization and eight-electron oxidation of 3a-(2-amino-2-carboxyethyl)-4,5-dioxo-4,5,6,7,8,9-hexahydroquinoline-7,9-dicarboxylic-acid to PQQ.
  Evidence for the pathway: by sequence model
Member: PqqA binding protein, gene pqqD (PXO_01589), UniProt B2SSW2
  Function: Functions as a PqqA binding protein and presents PqqA to PqqE, in the pyrroloquinoline quinone (PQQ) biosynthetic pathway.
  Evidence for the pathway: by sequence model
Member: PqqA peptide cyclase, gene pqqE (PXO_01588), UniProt B2SSW3, EC 1.21.98.4
  [PQQ precursor protein] + S-adenosyl-L-methionine = E-Y cross-linked-[PQQ precursor protein] + 5'-deoxyadenosine + L-methionine + H(+) [RHEA:56836]
  Cofactors: [4Fe-4S] cluster
  Evidence for the pathway: by sequence model
